Irf6 (MGI:MGI:1859211)
GO-CAM causal activity model. Organism: Mus musculus.

Annotated activities:
- Irf6 acts causally upstream of or within keratinocyte differentiation (occurs in skin; results in acquisition of features of keratinocyte) [PMID 17041603]
- Irf6 acts causally upstream of or within negative regulation of cell population proliferation [PMID 17041603]
- Irf6 acts causally upstream of or within skin development (results in development of skin) [PMID 17041601]
- Irf6 acts causally upstream of or within keratinocyte proliferation (occurs in skin; acts on population of keratinocyte) [PMID 17041601, PMID 17041603]
- Irf6 acts causally upstream of or within cell development (occurs in basal cell; occurs in skin) [PMID 17041603]
- Irf6 acts causally upstream of or within cell development (occurs in skin; occurs in keratinocyte) [PMID 17041603]
- Irf6 acts causally upstream of or within keratinocyte proliferation (occurs in skin) [PMID 17041603]
- Irf6 acts causally upstream of or within keratinocyte proliferation (occurs in skin; acts on population of basal cell) [PMID 17041603]